A drug

Properties
Formula: C10H14N2O8. 2Na. 2H2O
Exact mass: 372.0757
Mol weight: 372.24

Efficacy
Chelating agent (metal)

Class
Vitamin and mineral
DG01692  Chelator

This drug is Edetate disodium (USP).
KEGG drug D01802
Also called: Disodium edetate hydrate (JP18); Disodium edetate dihydrate; Endrate (TN)

Classification
Anatomical Therapeutic Chemical (ATC) classification > S SENSORY ORGANS > S01 OPHTHALMOLOGICALS > S01X OTHER OPHTHALMOLOGICALS > S01XA Other ophthalmologicals > S01XA05 Sodium edetate
Anatomical Therapeutic Chemical (ATC) classification > V VARIOUS > V03 ALL OTHER THERAPEUTIC PRODUCTS > V03A ALL OTHER THERAPEUTIC PRODUCTS > V03AB Antidotes > V03AB03 Edetates
Drug groups > Vitamin and mineral > DG01692  Chelator > DG01152  Edetate
Drugs listed in the Japanese Pharmacopoeia > Chemicals

Comment
ATC code: S01XA05 V03AB03
Chemical structure group: DG01152
Product (DG01152): D03943<JP/US>

Cross-references
CAS: 6381-92-6
PubChem: 7848864
ChEBI: 64758
LigandBox: D01802
NIKKAJI: J209.294H J578.979F
